MNXR116559: homovanillate synthase

Reaction: homovanillate (MNXM3287) = vanilpyruvic acid (MNXM8118)
Not balanced or not checked.
Compounds:
- homovanillate (MNXM3287; chebi:133744), C9H9O4, charge -1, SMILES COC1=CC(CC(=O)[O-])=CC=C1O
- vanilpyruvic acid (MNXM8118; chebi:88402), C10H10O5, charge 0, SMILES COC1=C(O)C=CC(CC(=O)C(=O)O)=C1

The same reaction in each source database:
- MetaCyc RXN-10877 (homovanillate synthase): 3-methoxy-4-hydroxyphenylpyruvate => homovanillate
- ModelSEED rxn21175 (homovanillate synthase; RXN-10877.c): 3-methoxy-4-hydroxyphenylpyruvate = Homovanillate
